# Iopanoic acid (JAN/USP/INN)
KEGG drug D01014
Also called: Telepaque (TN)

Properties:
  Formula: C11H12I3NO2
  Exact mass: 570.8002
  Mol weight: 570.93

Efficacy:
  Diagnostic aid (radiopaque medium)

Classification:
  Anatomical Therapeutic Chemical (ATC) classification > V VARIOUS > V08 CONTRAST MEDIA > V08A X-RAY CONTRAST MEDIA, IODINATED > V08AC Watersoluble, hepatotropic X-ray contrast media > V08AC06 Iopanoic acid

Comment:
  Same as: C08217
  ATC code: V08AC06

Cross-references:
  CAS: 96-83-3
  PubChem: 7848077
  ChEBI: 5951
  LigandBox: D01014
  J-GLOBAL: J3.973J
